Glance at the actual role of glutamine metabolism in thyroid tumorigenesis
A glance at the actual role of glutamine metabolism in thyroid tumorigenesis. Raziyeh Abooshahab, et al. EXCLI J. 2021;20:1170-1183. PMC8326501, F1

Schematic of glutamine metabolism. Various aspects of Gln metabolism are shown. Gln is taken up via SLC1A5 and enters into the glutaminolysis pathway, then is converted to glutamate via GLS. GLUD then converts glutamate to αKG, which is shuttled to the Krebs cycle. In addition, glutamate can be converted to other amino acids, including alanine and aspartate, by the action of GOT and GPT, respectively. Glutamate produced from the glutaminolysis pathway via enzymatic reaction can be used as a source for GSH synthesis. Gln is transported out of cells via SLC7A5, and leucine enters the cell; by doing so, mTORC1 is activated. mTORC1 can stimulate Gln metabolism, therefore promotes cancer proliferation and survival. c-Myc elevates expression of GlS and GS, then Gln metabolism in cancerous cells is increased. Abbreviations: α-KG, α-ketoglutarate; TCA, tricarboxylic acid; OAA, oxaloacetate; GSH, Glutathione; GLUD, glutamate dehydrogenase; GOT, glutamate oxaloacetate transaminase; GPT, glutamate pyruvate transaminase.
